MNXR193319: enoyl-[acyl-carrier-protein] reductase (NADH)

Reaction: NADH + a (2E)-15-methylhexadec-2-enoyl-[acp] + H(+) = a 15-methylhexadecanoyl-[acp] + NAD(+)
Mass and charge balanced.
EC numbers: 1.3.1.9 (enoyl-[acyl-carrier-protein] reductase (NADH))

The same reaction in each source database:
- MetaCyc RXN-21672: a 15-methylhexadecanoyl-[acp] + NAD+ <= a (2E)-15-methylhexadec-2-enoyl-[acp] + NADH + H+
